Pathway figure: Identification of Two Legionella pneumophila Effectors that Manipulate Host Phospholipids Biosynthesis
Paper: Identification of Two Legionella pneumophila Effectors that Manipulate Host Phospholipids Biosynthesis. Ram Viner, et al. PLoS Pathog. 2012 Nov;8(11):e1002988. PMC3486869, F14

Caption: The effectors LecE and LpdA are indicated by grey hexagons near the steps in the lipids biosynthesis pathway they affect (grey arrows). Lipid compounds are marked in uppercase letters and bold case. Enzymes known to catalyze individual steps in the phospholipids biosynthesis pathways in yeast are indicated in circles. PA, phosphatidic acid; DAG, diacylglycerol; PE, phosphatidylethanolamine; PC, phosphatidylcholine. Dgk1 is a DAG-kinase and Pah1 is a PA-phosphatase.
